RAB3GAP1: pathway-derived functional interactions
Reactome functional interaction network. Organism: Homo sapiens.

RAB3GAP1 acts on [activation] ACTR10, ACTR1A, BICD1, CAPZA1, CAPZA2, CAPZA3, CAPZB, DCTN1, DCTN2, DCTN3, DCTN4, DCTN5, DCTN6, DYNC1H1, DYNC1I1, DYNC1I2, DYNC1LI1, DYNC1LI2, DYNLL1, DYNLL2, GALNT1, GALNT2, RAB6A.
RAB3GAP1 acts on [catalysis, same complex, shared input] RAB18.
RAB3GAP1 acts on [catalysis] CHM, CHML, GDI1, GDI2.
RAB3GAP1 is functionally linked, without direction, to [same complex] RAB3GAP2.